MNXR186773: heparin-sulfate lyase

Reaction: 4-deoxy-beta-L-erythro-hex-4-enopyranuronosyl-(1,4)-D-N-sulfoglucosamine = Heparan-Sulfate
Not balanced or not checked.
Compounds:
- 4-deoxy-beta-L-erythro-hex-4-enopyranuronosyl-(1,4)-D-N-sulfoglucosamine (MNXM147826; metacycM:CPD-17702), C12H17NO13S, charge -2, SMILES O=C([O-])C1=C[C@H](O)[C@@H](O)[C@H](O[C@H]2[C@H](O)[C@@H](NS(=O)(=O)[O-])C(O)O[C@@H]2CO)O1
- Heparan-Sulfate (MNXM744309; seedM:cpd36877), C24H34N2O27S2*2, charge -4, SMILES [*]O[C@H]1O[C@H](CO)[C@@H](O[C@@H]2O[C@H](C(=O)[O-])[C@@H](O[C@H]3O[C@H](CO)[C@@H](O[C@@H]4O[C@H](C(=O)[O-])[C@@H](O[*])[C@H](O)[C@H]4O)[C@H](O)[C@H]3NS(=O)(=O)[O-])[C@H](O)[C@H]2O)[C@H](O)[C@H]1NS(=O)(=O)[O-]
EC numbers: 4.2.2.8 (heparin-sulfate lyase)

The same reaction in each source database:
- ModelSEED rxn46263: Heparan-Sulfate = 4-deoxy-beta-L-erythro-hex-4-enopyranuronosyl-(1,4)-D-N-sulfoglucosamine
